Curated chemical-gene interactions, Comparative Toxicogenomics Database
Organism: organism not stated

The compound binds to protein:
- GRIA1 (PMID 21923187)

Compound: 5-fluorowillardiine (MeSH C095178)
